Pathway figure: Carotenoid Biosynthetic Pathway.The commonly held view of the carotenoid biosynthetic pathway in plants is a series of four desaturations to form all-trans-lycopene from phytoene
Paper: Identification of the Carotenoid Isomerase Provides Insight into Carotenoid Biosynthesis, Prolamellar Body Formation, and Photomorphogenesis. Hyoungshin Park, et al. Plant Cell. 2002 Feb;14(2):321-332. PMC152915, F1

Caption: Carotenoid Biosynthetic Pathway.The commonly held view of the carotenoid biosynthetic pathway in plants is a series of four desaturations to form all-trans-lycopene from phytoene. Lycopene is subject to two cyclization reactions to form α- or β-carotene, which are modified further to form the various xanthophylls. PDS, phytoene desaturase; ZDS, ζ-carotene desaturase; βLCY, β-cyclase; ɛLCY, ɛ-cyclase; βOH, β-hydroxylase; ɛOH, ɛ-hydroxylase; ZE, zeaxanthin epoxidase, NXS, neoxanthin synthase; VDE, violaxanthin deepoxidase.
